nLc5Cer (cpd21553) in ModelSEED biochemistry

KEGG G00066

Formed in:
- UDP-N-acetylglucosamine + Lc4Cer <=> UDP + nLc5Cer (rxn39569)
Consumed in:
- UDP-galactose + nLc5Cer <=> UDP + nLc6Cer (rxn39593)